Organism: not recorded
EC: 5.4.2.3

Function:
Catalyzes the conversion of GlcNAc-6-P into GlcNAc-1-P during the synthesis of uridine diphosphate/UDP-GlcNAc, a sugar nucleotide critical to multiple glycosylation pathways including protein N- and O-glycosylation.

Reactions catalysed:
N-Acetyl-D-Glucosamine 6-Phosphate <=> N-Acetyl-glucosamine 1-phosphate

Enzyme or complex: Phosphoacetylglucosamine mutase (PGM3, UniProt F1MS56)